Organism: Homo sapiens
Source: CellTypist, cell subtype

Members (9):
1. ANXA1, AQP3, DNTT, ITGB1, KLF2, KLRB1, LGALS1, LTB, S100A4

Category: Tem/Effector helper T cells